Heme O biosynthesis in Burkholderia vietnamiensis (strain G4 / LMG 22486) (Burkholderia cepacia (strain R1808))

Class: Porphyrin-containing compound metabolism

Sub-pathway: heme O from protoheme
Step 1 of 1: Protoheme IX farnesyltransferase, gene ctaB (Bcep1808_2937), UniProt A4JI25, EC 2.5.1.141
  heme b + (2E,6E)-farnesyl diphosphate + H2O = Fe(II)-heme o + diphosphate [RHEA:28070]
  Location: Cell inner membrane; Multi-pass membrane protein
  Evidence for the pathway: by sequence model
